Reaction: NAD+ phosphohydrolase
KEGG reaction R00103

Equation
NAD+ + H2O <=> AMP + Nicotinamide D-ribonucleotide

Compounds
* H2O (C00001, H2O)
* NAD+ (C00003, C21H28N7O14P2)
* AMP (C00020, C10H14N5O7P)
* Nicotinamide D-ribonucleotide (C00455, C11H15N2O8P)

Substrate-product pairs
* NAD+ / AMP (RC00002)
* NAD+ / Nicotinamide D-ribonucleotide (RC00002)

Pathways
* Nicotinate and nicotinamide metabolism (map00760)
* Metabolic pathways (map01100)

Enzymes
* NAD+ diphosphatase (EC 3.6.1.22)
* 3.6.1.20 5'-acylphosphoadenosine hydrolase (EC 3.6.1.9)

Orthologs
* ectonucleotide pyrophosphatase/phosphodiesterase family member 1/3 (ENPP1_3, CD203, K01513): human ENPP1, ENPP3; Arabidopsis AT4G29680
* NAD+ diphosphatase (NUDT12_13, nudC, K03426): human NUDT13, NUDT12; budding yeast NPY1; Arabidopsis NUDX19; E. coli nudC
* nucleoside triphosphate diphosphatase (mazG, K04765): E. coli mazG
* ADP-ribose/NAD+ diphosphatase (NUDT2_6_7_10, K26956): Arabidopsis NUDT6, NUDT7, NUDT10, NUDT2

Cross-references
* RHEA: 11803
